MetaCyc pathway: ent-kaurene biosynthesis I

2 reactions in ModelSEED biochemistry, ordered through shared intermediates.

1. rxn01490 | ent-Copalyl-diphosphate lyase | Geranylgeranyl diphosphate => Copalyl diphosphate | EC 5.5.1.13
2. rxn03452 | ent-Copalyl-diphosphate diphosphate-lyase | Copalyl diphosphate <=> PPi + ent-Kaurene | EC 4.2.3.19

Classes: Gibberellin and Gibberellin Precursor Biosynthesis; Terpenoid Phytoalexin Biosynthesis; Phytoalexin Biosynthesis; Diterpenoid Biosynthesis; Plant Hormone Biosynthesis; Hormone Biosynthesis; Terpenoid Biosynthesis; Secondary Metabolite Biosynthesis

Contained in: kauralexin biosynthesis; superpathway of gibberellin GA12 biosynthesis; superpathway of gibberellin biosynthesis